Cysteinyldopa
Mus musculus, Comparative Toxicogenomics Database, MeSH D003548

Interactions in context:
- OCA2 gene mutant form results in decreased abundance of Cysteinyldopa (PMID 12064459)
